Cycloheximide (part 3 of 4)
Homo sapiens, Comparative Toxicogenomics Database, MeSH D003513

- Cycloheximide inhibits the reaction [Dihydrotestosterone results in increased expression of MIR21 mRNA] (PMID 23052036)
- Cycloheximide inhibits the reaction [Estradiol results in decreased expression of MIR21 mRNA] (PMID 19264808)
- Cycloheximide inhibits the reaction [fludioxonil results in increased expression of MIR21 mRNA] (PMID 23052036)
- Cycloheximide inhibits the reaction [N-(2,3-dichloro-4-hydroxyphenyl)-1-methylcyclohexanecarboxamide results in increased expression of MIR21 mRNA] (PMID 23052036)
- Cycloheximide results in increased stability of and results in increased expression of MIR22HG mRNA (PMID 24036268)
- 2-(2-amino-3-methoxyphenyl)-4H-1-benzopyran-4-one inhibits the reaction [[Cycloheximide co-treated with 4-(1-phenylethyl)-1,3-benzenediol] results in increased degradation of MITF protein] (PMID 30849679)
- [Cycloheximide co-treated with 4-(1-phenylethyl)-1,3-benzenediol] results in increased degradation of MITF protein (PMID 30849679)
- Cycloheximide inhibits the reaction [15-deoxy-delta(12,14)-prostaglandin J2 results in increased expression of MMP1 protein] (PMID 19136476)
- Cycloheximide inhibits the reaction [Tetrachlorodibenzodioxin results in increased expression of MMP1 mRNA] (PMID 15075337)
- [Tetrachlorodibenzodioxin co-treated with Cycloheximide] results in increased expression of MMP13 mRNA (PMID 19684285)
- Cycloheximide inhibits the reaction [Vehicle Emissions results in increased expression of MMP2 mRNA] (PMID 26621329)
- Cycloheximide inhibits the reaction [Tetrachlorodibenzodioxin results in decreased expression of MNX1 mRNA] (PMID 11007951)
- Cycloheximide inhibits the reaction [Tetrachlorodibenzodioxin results in increased expression of MPG mRNA] (PMID 11007951)
- [Tetrachlorodibenzodioxin co-treated with Cycloheximide] affects the expression of MRPS7 mRNA (PMID 19684285)
- Cycloheximide inhibits the reaction [Tetrachlorodibenzodioxin results in decreased expression of MSH3 mRNA] (PMID 11007951)
- Cycloheximide inhibits the reaction [Tetradecanoylphorbol Acetate results in increased expression of MSR1 mRNA] (PMID 9614211)
- [Tetrachlorodibenzodioxin co-treated with Cycloheximide] results in increased expression of MTCH2 mRNA (PMID 19684285)
- Ammonium Chloride inhibits the reaction [Cycloheximide results in decreased expression of MTERF3 protein] (PMID 35904214)
- benzyloxycarbonylleucyl-leucyl-leucine aldehyde inhibits the reaction [Cycloheximide results in decreased expression of MTERF3 protein] (PMID 35904214)
- benzyloxycarbonylvalyl-alanyl-aspartyl fluoromethyl ketone inhibits the reaction [Cycloheximide results in decreased expression of MTERF3 protein] (PMID 35904214)
- Chloroquine inhibits the reaction [Cycloheximide results in decreased expression of MTERF3 protein] (PMID 35904214)
- [Tetrachlorodibenzodioxin co-treated with Cycloheximide] results in increased expression of MTMR7 mRNA (PMID 19684285)
- Cycloheximide inhibits the reaction [Tetrachlorodibenzodioxin results in increased expression of MXD1 mRNA] (PMID 11007951)
- [Tetrachlorodibenzodioxin co-treated with Cycloheximide] results in increased expression of MXD3 mRNA (PMID 19684285)
- Cycloheximide inhibits the reaction [TAK-243 results in increased sumoylation of MYC protein] (PMID 31285264)
- Cycloheximide inhibits the reaction [TNF protein results in increased expression of MYLK protein] (PMID 15701621)
- MYO1D gene SNP affects the susceptibility to Cycloheximide (PMID 25622337)
- [Tetrachlorodibenzodioxin co-treated with Cycloheximide] results in increased expression of NBR1 mRNA (PMID 19684285)
- Chloroquine inhibits the reaction [Cycloheximide results in decreased expression of NDRG1 protein] (PMID 28906492)
- Cycloheximide inhibits the reaction [Tetrachlorodibenzodioxin results in decreased expression of NEK2 mRNA] (PMID 11007951)
- Curcumin inhibits the reaction [Cycloheximide inhibits the reaction [benzyloxycarbonylleucyl-leucyl-leucine aldehyde results in increased expression of NFE2L2 protein]] (PMID 34758851)
- Cycloheximide inhibits the reaction [benzyloxycarbonylleucyl-leucyl-leucine aldehyde results in increased expression of NFE2L2 protein] (PMID 34758851)
- Cycloheximide inhibits the reaction [Quercetin results in increased expression of NFE2L2 protein] (PMID 25896339)
- Cycloheximide inhibits the reaction [SB 203580 affects the reaction [Quercetin affects the localization of NFE2L2 protein]] (PMID 22197970)
- Cycloheximide inhibits the reaction [[SB 203580 co-treated with Quercetin] results in increased expression of NFE2L2 protein] (PMID 22197970)
- Cycloheximide inhibits the reaction [sodium arsenite results in increased expression of NFE2L2 protein] (PMID 27286880)
- Cycloheximide inhibits the reaction [sulforaphane results in increased expression of NFE2L2 protein] (PMID 22019695)
- [SB 203580 co-treated with Cycloheximide] inhibits the reaction [Quercetin results in decreased expression of NFE2L2 protein] (PMID 22197970)
- Cycloheximide results in decreased expression of [NFKB1 protein binds to RELA protein] (PMID 16637064)
- TNF protein promotes the reaction [Cycloheximide results in increased expression of NFKB1 mRNA] (PMID 21146893)
- Ursodeoxycholic Acid analog inhibits the reaction [TNF protein promotes the reaction [Cycloheximide results in increased expression of NFKB1 mRNA]] (PMID 21146893)
- Cycloheximide inhibits the reaction [Morphine results in increased expression of NFKBIA mRNA] (PMID 22258905)
- Cycloheximide inhibits the reaction [Tetrachlorodibenzodioxin results in increased expression of NFKBIA mRNA] (PMID 11007951)
- Cycloheximide promotes the reaction [Tetradecanoylphorbol Acetate results in decreased expression of NFKBIA protein] (PMID 15330761)
- Cycloheximide promotes the reaction [Tetradecanoylphorbol Acetate results in increased degradation of NFKBIA protein] (PMID 15330761)
- NFKBIA protein affects the reaction [Cycloheximide promotes the reaction [N(1),N(11)-diethylnorspermine results in increased expression of SAT1 mRNA]] (PMID 16637064)
- Tetradecanoylphorbol Acetate promotes the reaction [Cycloheximide results in decreased expression of NFKBIA protein] (PMID 15330761)
- Tetradecanoylphorbol Acetate promotes the reaction [Cycloheximide results in increased degradation of NFKBIA protein] (PMID 15330761)
- Cycloheximide inhibits the reaction [tetrachlorobenzoquinone results in increased expression of NLRP3 protein] (PMID 26901245)
- Cycloheximide inhibits the reaction [Cyclosporine results in increased expression of NOS2 protein] (PMID 10760090)
- Cycloheximide inhibits the reaction [[Raloxifene Hydrochloride co-treated with 15-Hydroxy-11 alpha,9 alpha-(epoxymethano)prosta-5,13-dienoic Acid] results in increased expression of NOS2 protein] (PMID 28138957)
- Cycloheximide inhibits the reaction [Tetrachlorodibenzodioxin results in increased expression of NOS2 mRNA] (PMID 11007951)
- Cycloheximide inhibits the reaction [Tetrachlorodibenzodioxin results in increased expression of NOS3 mRNA] (PMID 11007951)
- Cycloheximide inhibits the reaction [Tetrachlorodibenzodioxin results in decreased expression of NPY1R mRNA] (PMID 11007951)
- [Tetrachlorodibenzodioxin co-treated with Cycloheximide] results in increased expression of NR1H3 mRNA (PMID 19684285)
- [Tetrachlorodibenzodioxin co-treated with Cycloheximide] results in increased expression of NUCKS1 mRNA (PMID 19684285)
- Cycloheximide inhibits the reaction [Paraquat results in increased activity of ODC1 protein] (PMID 7662713)
- [Tetrachlorodibenzodioxin co-treated with Cycloheximide] results in increased expression of OPRK1 mRNA (PMID 19684285)
- Cycloheximide inhibits the reaction [Dronabinol results in increased expression of OPRM1 mRNA] (PMID 16434616)
- [Tetrachlorodibenzodioxin co-treated with Cycloheximide] results in increased expression of PAPPA mRNA (PMID 19684285)
- [Cycloheximide co-treated with TNF protein] results in increased cleavage of PARP1 protein (PMID 12925536)
- [Cycloheximide co-treated with TNFSF10 protein] results in increased cleavage of PARP1 protein (PMID 18222423)
- Cycloheximide inhibits the reaction [Tetrachlorodibenzodioxin results in decreased expression of PAX3 mRNA] (PMID 11007951)
- [Tetrachlorodibenzodioxin co-treated with Cycloheximide] results in increased expression of PCGF1 mRNA (PMID 19684285)
- Cycloheximide inhibits the reaction [Vitamin K 3 results in decreased expression of PCNA protein] (PMID 21533478)
- Cycloheximide inhibits the reaction [Tetrachlorodibenzodioxin results in increased expression of PDCD2 mRNA] (PMID 11007951)
- Cycloheximide promotes the reaction [Tetrachlorodibenzodioxin results in decreased expression of PI4KA mRNA] (PMID 11007951)
- Cycloheximide inhibits the reaction [Tetrachlorodibenzodioxin results in decreased expression of PIGH mRNA] (PMID 11007951)
- Cycloheximide inhibits the reaction [Tetrachlorodibenzodioxin results in decreased expression of PIGK mRNA] (PMID 11007951)
- Cycloheximide inhibits the reaction [Tetrachlorodibenzodioxin results in decreased expression of PIK3C3 mRNA] (PMID 11007951)
- Cycloheximide inhibits the reaction [Tetrachlorodibenzodioxin results in decreased expression of PIK3CG mRNA] (PMID 11007951)
- [Tetrachlorodibenzodioxin co-treated with Cycloheximide] results in increased expression of PILRB mRNA (PMID 19684285)
- Cycloheximide inhibits the reaction [Tetrachlorodibenzodioxin results in increased expression of PLA2G1B mRNA] (PMID 11007951)
- [Tetrachlorodibenzodioxin co-treated with Cycloheximide] results in increased expression of PLD3 mRNA (PMID 19684285)
- Cycloheximide inhibits the reaction [Tetrachlorodibenzodioxin results in decreased expression of PLN mRNA] (PMID 11007951)
- Cycloheximide inhibits the reaction [Fenretinide results in increased expression of PMAIP1 protein] (PMID 17216584)
- Cycloheximide inhibits the reaction [Thapsigargin results in increased expression of PMAIP1 protein] (PMID 17216584)
- Cycloheximide inhibits the reaction [Arsenic Trioxide results in increased degradation of PML protein] (PMID 20943951)
- Cycloheximide inhibits the reaction [Bucladesine results in increased activity of PNPLA6 protein] (PMID 20380879)
- Cycloheximide inhibits the reaction [[Colforsin co-treated with 1-Methyl-3-isobutylxanthine] results in increased activity of PNPLA6 protein] (PMID 20380879)
- Cycloheximide inhibits the reaction [Colforsin results in increased activity of PNPLA6 protein] (PMID 20380879)
- POR protein mutant form promotes the reaction [Cycloheximide results in decreased expression of POR protein] (PMID 27496950)
- Cycloheximide promotes the reaction [Cobalt results in increased expression of POU5F1 protein] (PMID 24497960)
- Cycloheximide promotes the reaction [nickel chloride results in increased expression of POU5F1 protein] (PMID 24497960)
- [Tetrachlorodibenzodioxin co-treated with Cycloheximide] results in increased expression of PPAN mRNA (PMID 19684285)
- arsenite inhibits the reaction [Cycloheximide results in decreased expression of PPP1R15A protein] (PMID 29109149)
- benzyloxycarbonylleucyl-leucyl-leucine aldehyde inhibits the reaction [Cycloheximide results in decreased expression of PPP1R15A protein] (PMID 29109149)
- Cycloheximide affects the reaction [arsenite results in increased expression of PPP1R15A protein] (PMID 29109149)
- Cycloheximide inhibits the reaction [Thapsigargin results in increased expression of PPP1R15A protein] (PMID 29109149)
- Cycloheximide inhibits the reaction [Tetrachlorodibenzodioxin results in decreased expression of PPP3CB mRNA] (PMID 11007951)
- [Tetrachlorodibenzodioxin co-treated with Cycloheximide] results in increased expression of PPP4R3B mRNA (PMID 19684285)
- Cycloheximide inhibits the reaction [Tetrachlorodibenzodioxin results in increased expression of PRDX4 mRNA] (PMID 11007951)
- [Tetrachlorodibenzodioxin co-treated with Cycloheximide] results in increased expression of PRKCB mRNA (PMID 19684285)
- Cycloheximide inhibits the reaction [Tetrachlorodibenzodioxin results in increased expression of PRKCZ mRNA] (PMID 11007951)
- Cycloheximide affects the reaction [PSEN1 protein affects the expression of RBPJ protein] (PMID 22302987)
- [PSEN1 protein affects the susceptibility to Ammonium Chloride] affects the reaction [Cycloheximide results in decreased expression of RBPJ protein] (PMID 22302987)
- [PSEN1 protein affects the susceptibility to benzyloxycarbonylleucyl-leucyl-leucine aldehyde] affects the reaction [Cycloheximide results in decreased expression of RBPJ protein] (PMID 22302987)
- [PSEN1 protein affects the susceptibility to SB 203580] affects the reaction [Cycloheximide results in decreased expression of RBPJ protein] (PMID 22302987)
- Cycloheximide affects the reaction [PSEN2 protein affects the expression of RBPJ protein] (PMID 22302987)
- PSEN2 protein affects the reaction [Cycloheximide results in decreased expression of RBPJ protein] (PMID 22302987)
- Cycloheximide affects the reaction [sodium arsenite affects the expression of PTEN protein] (PMID 33256086)
- Cycloheximide inhibits the reaction [Lovastatin results in increased expression of PTEN protein] (PMID 16425225)
- Cycloheximide inhibits the reaction [Rosiglitazone results in increased expression of PTEN protein] (PMID 16425225)
- Cycloheximide inhibits the reaction [Lipopolysaccharides results in increased expression of and results in increased activity of PTGS2 protein] (PMID 7575673)
- Cycloheximide inhibits the reaction [Tretinoin results in increased expression of PTGS2 protein] (PMID 16894348)
- [Tetrachlorodibenzodioxin co-treated with Cycloheximide] affects the expression of PTGS2 mRNA (PMID 39580082)
- [Tetrachlorodibenzodioxin co-treated with Cycloheximide] results in increased expression of PTN mRNA (PMID 19684285)
- Cycloheximide inhibits the reaction [Medroxyprogesterone Acetate inhibits the reaction [Estradiol results in increased expression of PTP4A1 mRNA]] (PMID 19146866)
- Cycloheximide promotes the reaction [Estradiol results in increased expression of PTP4A1 mRNA] (PMID 19146866)
- [Tetrachlorodibenzodioxin co-treated with Cycloheximide] results in increased expression of PTP4A3 mRNA (PMID 19684285)
- RABEPK gene SNP affects the susceptibility to Cycloheximide (PMID 25622337)
- [Tetrachlorodibenzodioxin co-treated with Cycloheximide] results in increased expression of RAPGEF1 mRNA (PMID 19684285)
- [Tetrachlorodibenzodioxin co-treated with Cycloheximide] results in increased expression of RARRES2 mRNA (PMID 19684285)
- RB1 protein affects the reaction [palbociclib promotes the reaction [Cycloheximide results in decreased expression of RBL1 protein]] (PMID 20100483)
- Cycloheximide inhibits the reaction [Tetrachlorodibenzodioxin results in increased expression of RBL1 mRNA] (PMID 11007951)
- palbociclib promotes the reaction [Cycloheximide results in decreased expression of RBL1 protein] (PMID 20100483)
- Cycloheximide inhibits the reaction [Ammonium Chloride results in increased expression of RBPJ protein] (PMID 22302987)
- Cycloheximide inhibits the reaction [benzyloxycarbonylleucyl-leucyl-leucine aldehyde results in increased expression of RBPJ protein] (PMID 22302987)
- N-(N-(3,5-difluorophenacetyl)alanyl)phenylglycine tert-butyl ester inhibits the reaction [Cycloheximide results in decreased expression of RBPJ protein] (PMID 22302987)
- [Cycloheximide co-treated with N(1),N(11)-diethylnorspermine] promotes the reaction [RELA protein binds to SAT1 promoter] (PMID 16637064)
- Cycloheximide promotes the reaction [RELA protein binds to SAT1 promoter] (PMID 16637064)
- Cycloheximide inhibits the reaction [Dobutamine results in increased secretion of REN protein] (PMID 9203624)
- Cycloheximide inhibits the reaction [Terbutaline results in increased secretion of REN protein] (PMID 9203624)
- RNF168 protein promotes the reaction [Cycloheximide results in decreased expression of RHOC protein] (PMID 34873829)
- Cycloheximide inhibits the reaction [TAK-243 affects the localization of RNF4 protein] (PMID 31285264)
- [Tetrachlorodibenzodioxin co-treated with Cycloheximide] results in increased expression of RPS27L mRNA (PMID 19684285)
- Cycloheximide inhibits the reaction [Tetrachlorodibenzodioxin results in decreased expression of S100A12 mRNA] (PMID 11007951)
- Cycloheximide inhibits the reaction [Tetrachlorodibenzodioxin results in decreased expression of S100A4 mRNA] (PMID 11007951)
- Cycloheximide inhibits the reaction [Tetrachlorodibenzodioxin results in decreased expression of S100A7 mRNA] (PMID 11007951)
- Cycloheximide promotes the reaction [N(1),N(11)-diethylnorspermine results in increased expression of SAT1 mRNA] (PMID 16637064)
- [Tetrachlorodibenzodioxin co-treated with Cycloheximide] affects the expression of SEC11C mRNA (PMID 19684285)
- Cycloheximide promotes the reaction [moxestrol results in increased expression of SERPINB9 mRNA] (PMID 10681578)
- Cycloheximide inhibits the reaction [Tetrachlorodibenzodioxin results in increased expression of SERPINE1 mRNA] (PMID 11007951)
- [Tetrachlorodibenzodioxin co-treated with Cycloheximide] results in increased expression of SERPINE2 mRNA (PMID 19684285)
- [Tetrachlorodibenzodioxin co-treated with Cycloheximide] results in increased expression of SERTAD2 mRNA (PMID 19684285)
- Cycloheximide inhibits the reaction [Cadmium Chloride results in increased expression of SGK1 protein] (PMID 25128767)
- Cycloheximide inhibits the reaction [Tetrachlorodibenzodioxin results in decreased expression of SIRPA mRNA] (PMID 11007951)
- Cycloheximide promotes the reaction [antimony trichloride results in decreased expression of SIRT1 protein] (PMID 30055241)
- pyrazolanthrone inhibits the reaction [Silicon Dioxide promotes the reaction [Cycloheximide results in decreased expression of SIRT1 protein]] (PMID 31082419)
- Silicon Dioxide promotes the reaction [Cycloheximide results in decreased expression of SIRT1 protein] (PMID 31082419)
- Cycloheximide inhibits the reaction [Tretinoin results in increased expression of SLA mRNA] (PMID 9020066)
- [Tetrachlorodibenzodioxin co-treated with Cycloheximide] results in increased expression of SLC16A1 mRNA (PMID 19684285)
- [Tetrachlorodibenzodioxin co-treated with Cycloheximide] results in increased expression of SLC22A4 mRNA (PMID 19684285)
- [Tetrachlorodibenzodioxin co-treated with Cycloheximide] results in increased expression of SLC2A1 mRNA (PMID 19684285)
- [Tetrachlorodibenzodioxin co-treated with Cycloheximide] results in increased expression of SLC7A5 mRNA (PMID 19684285)
- Cycloheximide inhibits the reaction [Paraquat results in increased expression of SMN1 mRNA alternative form] (PMID 17064354)
- Cycloheximide results in increased stability of and results in increased expression of SNHG15 mRNA (PMID 24036268)
- [Tetrachlorodibenzodioxin co-treated with Cycloheximide] results in increased expression of SNW1 mRNA (PMID 19684285)
- [afimoxifene co-treated with Cycloheximide] results in increased expression of SOCS1 mRNA (PMID 16849584)
- Cycloheximide promotes the reaction [Paclitaxel results in increased expression of SOD2 mRNA] (PMID 9852137)
- Cycloheximide promotes the reaction [Tetradecanoylphorbol Acetate results in increased expression of SOD2 mRNA] (PMID 15330761, 8037686)
- Cycloheximide promotes the reaction [TNF protein results in increased expression of SOD2 mRNA] (PMID 8037686)
- Cycloheximide promotes the reaction [Vinblastine results in increased expression of SOD2 mRNA] (PMID 9852137)
- Cycloheximide promotes the reaction [Vincristine results in increased expression of SOD2 mRNA] (PMID 9852137)
- Tetradecanoylphorbol Acetate promotes the reaction [Cycloheximide results in increased expression of SOD2 mRNA] (PMID 15330761)
- Cycloheximide promotes the reaction [Palmitic Acid results in increased degradation of SORT1 protein] (PMID 24986865)
- Docosahexaenoic Acids inhibits the reaction [Cycloheximide promotes the reaction [Palmitic Acid results in increased degradation of SORT1 protein]] (PMID 24986865)
- Cycloheximide inhibits the reaction [Tetrachlorodibenzodioxin results in increased expression of SOS1 mRNA] (PMID 11007951)
- Cycloheximide promotes the reaction [pterostilbene inhibits the reaction [Ethanol results in increased expression of SQSTM1 protein]] (PMID 34405320)
- [sodium arsenite results in increased abundance of arsenite] inhibits the reaction [Cycloheximide results in decreased expression of SQSTM1 protein] (PMID 31781319)
- Cycloheximide inhibits the reaction [methyllycaconitine results in increased expression of SRR protein] (PMID 24012499)
- [Tetrachlorodibenzodioxin co-treated with Cycloheximide] results in increased expression of SSBP1 mRNA (PMID 19684285)
- [Tetrachlorodibenzodioxin co-treated with Cycloheximide] results in increased expression of ST8SIA1 mRNA (PMID 19684285)
- Cycloheximide inhibits the reaction [Tetrachlorodibenzodioxin results in decreased expression of STK3 mRNA] (PMID 11007951)
- Cycloheximide inhibits the reaction [Tetrachlorodibenzodioxin results in decreased expression of STX2 mRNA] (PMID 11007951)
- Cycloheximide inhibits the reaction [Gallic Acid results in increased expression of SULT1A1 mRNA] (PMID 16308312)
- Cycloheximide inhibits the reaction [Tetrachlorodibenzodioxin results in increased expression of SULT2B1 mRNA] (PMID 11007951)
- Cycloheximide inhibits the reaction [Tetrachlorodibenzodioxin results in decreased expression of SUPT4H1 mRNA] (PMID 11007951)
- [Tetrachlorodibenzodioxin co-treated with Cycloheximide] results in increased expression of SYNPO mRNA (PMID 19684285)
- [Cycloheximide co-treated with Estradiol] results in decreased expression of TACC1 mRNA (PMID 15072547)
- Cycloheximide results in decreased expression of and results in decreased stability of TARDBP protein mutant form (PMID 24477737)
- epoxomicin inhibits the reaction [Cycloheximide results in decreased expression of and results in decreased stability of TARDBP protein mutant form] (PMID 24477737)
- epoxomicin inhibits the reaction [Cycloheximide results in decreased expression of TARDBP protein] (PMID 24477737)
- [Cycloheximide co-treated with Estradiol] results in increased expression of TFF1 mRNA (PMID 15072547)
- Cycloheximide inhibits the reaction [bisphenol A results in increased expression of TFF1 mRNA] (PMID 20875696)
- Cycloheximide inhibits the reaction [tolfenamic acid results in decreased expression of TGFBR2 protein] (PMID 31381904)
- Cycloheximide inhibits the reaction [Tetrachlorodibenzodioxin results in decreased expression of THBD mRNA] (PMID 11007951)
- Cycloheximide inhibits the reaction [Tetrachlorodibenzodioxin results in decreased expression of THY1 mRNA] (PMID 11007951)
- Cycloheximide results in decreased expression of and results in increased degradation of TIMM17A protein (PMID 24315374)
- YME1L1 mutant form inhibits the reaction [Cycloheximide results in increased degradation of TIMM17A protein] (PMID 24315374)
- [Tetrachlorodibenzodioxin co-treated with Cycloheximide] results in increased expression of TM7SF3 mRNA (PMID 19684285)
- [Tetrachlorodibenzodioxin co-treated with Cycloheximide] results in increased expression of TMEM263 mRNA (PMID 19684285)
- Cycloheximide inhibits the reaction [SM 164 results in increased expression of TNF mRNA] (PMID 22241084)
- Cycloheximide inhibits the reaction [Tetradecanoylphorbol Acetate results in increased expression of TNF protein] (PMID 12812920)
- Cycloheximide inhibits the reaction [Zinc deficiency promotes the reaction [Tetradecanoylphorbol Acetate results in increased expression of TNF protein]] (PMID 12812920)
- [TNF protein co-treated with Cycloheximide] results in increased expression of TNFAIP3 mRNA (PMID 21146893)
- TNF protein results in increased susceptibility to Cycloheximide (PMID 16077199)
- Ursodeoxycholic Acid analog promotes the reaction [[TNF protein co-treated with Cycloheximide] results in increased expression of TNFAIP3 mRNA] (PMID 21146893)
- Cycloheximide inhibits the reaction [Docetaxel results in increased expression of TNFRSF10A protein] (PMID 11212279)
- Cycloheximide inhibits the reaction [Paclitaxel results in increased expression of TNFRSF10A protein] (PMID 11212279)
- Cycloheximide inhibits the reaction [Docetaxel results in increased expression of TNFRSF10B protein] (PMID 11212279)
